ferulinolol
Rattus norvegicus, Comparative Toxicogenomics Database, MeSH C112517

Ferulinolol binds to protein:
- Adrb1, Adrb2 (PMID 9593075)
